Azelastine
KEGG compound C07768

Properties
Formula: C22H24ClN3O
Exact mass: 381.1608
Mol weight: 381.90

Comment
Same as: D07483

Cross-references
CAS: 58581-89-8
PubChem: 9970
ChEBI: 2950
NIKKAJI: J13.831B
